Class: enzyme

Members:
- protein kinase domain containing, cytoplasmic: PKDCC (protein kinase domain containing, cytoplasmic)

Target family: SgK493 family